phosphatidylinositol-3,4,5-trisphosphate 3-phosphatase
Rhea reaction RHEA:25017

Enzyme classification: EC 3.1.3.67, phosphatidylinositol-3,4,5-trisphosphate 3-phosphatase
Equation: a 1,2-diacyl-sn-glycero-3-phospho-(1D-myo-inositol-3,4,5-trisphosphate) + H2O = a 1,2-diacyl-sn-glycero-3-phospho-(1D-myo-inositol-4,5-bisphosphate) + phosphate
Participants:
- a 1,2-diacyl-sn-glycero-3-phospho-(1D-myo-inositol-3,4,5-trisphosphate) [1-phosphatidyl-1D-myo-inositol 3,4,5-trisphosphate(7−)]: CHEBI:57836; formula C11H13O22P4R2, charge -7; SMILES *C(=O)OC[C@H](COP(=O)([O-])O[C@H]1[C@H](O)[C@@H](OP(=O)([O-])[O-])[C@H](OP(=O)([O-])[O-])[C@@H](OP(=O)([O-])[O-])[C@H]1O)OC(*)=O
- H2O [water]: CHEBI:15377; formula H2O, charge 0; SMILES O
- a 1,2-diacyl-sn-glycero-3-phospho-(1D-myo-inositol-4,5-bisphosphate) [1-phosphatidyl-1D-myo-inositol 4,5-bisphosphate(5−)]: CHEBI:58456; formula C11H14O19P3R2, charge -5; SMILES *C(=O)OC[C@H](COP(=O)([O-])O[C@@H]1[C@H](O)[C@H](O)[C@@H](OP(=O)([O-])[O-])[C@H](OP(=O)([O-])[O-])[C@H]1O)OC(*)=O
- phosphate [hydrogenphosphate]: CHEBI:43474; formula HO4P, charge -2; SMILES O=P([O-])([O-])O
Reaction SMILES (left to right): *C(=O)OC[C@]([H])(COP(=O)([O-])O[C@H]1[C@H](O)[C@@H](OP(=O)([O-])[O-])[C@H](OP(=O)([O-])[O-])[C@@H](OP(=O)([O-])[O-])[C@H]1O)OC(*)=O.[H]O[H]>>*C(=O)OC[C@]([H])(COP(=O)([O-])O[C@@H]1[C@H](O)[C@H](O)[C@@H](OP(=O)([O-])[O-])[C@H](OP(=O)([O-])[O-])[C@H]1O)OC(*)=O.O=P([O-])([O-])O
Status: approved, chemically balanced.
Gene Ontology function: GO:0016314 phosphatidylinositol-3,4,5-trisphosphate 3-phosphatase activity
Cross-references: Reactome R-HSA-199456.5; MetaCyc 3.1.3.67-RXN; KEGG R04513
General form of 2 reaction(s):
- 1,2-dioctanoyl-sn-glycero-3-phospho-(1D-myo-inositol-3,4,5-trisphosphate) + H2O = 1,2-dioctanoyl-sn-glycero-3-phospho-(1D-myo-inositol-4,5-bisphosphate) + phosphate (RHEA:43552)
- 1,2-dihexadecanoyl-sn-glycero-3-phospho-(1D-myo-inositol-3,4,5-trisphosphate) + H2O = 1,2-dihexadecanoyl-sn-glycero-3-phospho-(1D-myo-inositol-4,5-bisphosphate) + phosphate (RHEA:43560)

Enzymes curated in Swiss-Prot (18 proteins, 11 organisms):
- Arabidopsis thaliana (Mouse-ear cress): PTEN2B, Phosphatidylinositol 3,4,5-trisphosphate 3-phosphatase and protein-tyrosine-phosphatase PTEN2B (Q8H106); PTEN1, Phosphatidylinositol 3,4,5-trisphosphate 3-phosphatase and protein-tyrosine-phosphatase PTEN1 (Q9FLZ5; experimental; PMID:12368500); PTEN2A, Phosphatidylinositol 3,4,5-trisphosphate 3-phosphatase and protein-tyrosine-phosphatase PTEN2A (Q9LT75)
- Dictyostelium discoideum (Social amoeba): cnrN, Phosphatidylinositol 3,4,5-trisphosphate 3-phosphatase cnrN (Q54JL7; experimental; PMID:18676953); pteN, Phosphatidylinositol 3,4,5-trisphosphate 3-phosphatase and dual-specificity protein phosphatase PTEN (Q8T9S7; physiological direction left-to-right; by similarity)
- Homo sapiens (Human): PTEN, Phosphatidylinositol 3,4,5-trisphosphate 3-phosphatase and dual-specificity protein phosphatase PTEN (P60484; physiological direction left-to-right; experimental; PMID:16824732, PMID:9811831); TPTE2, Phosphatidylinositol 3,4,5-trisphosphate 3-phosphatase TPTE2 (Q6XPS3; physiological direction left-to-right; experimental; PMID:11716755); PTPRQ, Phosphatidylinositol phosphatase PTPRQ (Q9UMZ3; physiological direction left-to-right; curator inference; PMID:23897475)
- Rattus norvegicus (Rat): Pten, Phosphatidylinositol 3,4,5-trisphosphate 3-phosphatase and dual-specificity protein phosphatase PTEN (O54857; physiological direction left-to-right; by similarity); Ptprq, Phosphatidylinositol phosphatase PTPRQ (O88488; physiological direction left-to-right; experimental; PMID:12802008)
- Schizosaccharomyces pombe (strain 972 / ATCC 24843) (Fission yeast): ptn1, Phosphatidylinositol 3,4,5-trisphosphate 3-phosphatase ptn1 (O94526; experimental; PMID:15249580)
- Caenorhabditis elegans: daf-18, Phosphatidylinositol 3,4,5-trisphosphate 3-phosphatase and dual-specificity protein phosphatase daf-18 (G5EE01; curator inference; PMID:15637588)
- Canis lupus familiaris (Dog) (Canis familiaris): PTEN, Phosphatidylinositol 3,4,5-trisphosphate 3-phosphatase and dual-specificity protein phosphatase PTEN (P60483; physiological direction left-to-right; by similarity)
- Macaca fascicularis (Crab-eating macaque) (Cynomolgus monkey): TPTE2, Phosphatidylinositol 3,4,5-trisphosphate 3-phosphatase TPTE2 (Q4R6N0; physiological direction left-to-right; by similarity)
- Mus musculus (Mouse): Pten, Phosphatidylinositol 3,4,5-trisphosphate 3-phosphatase and dual-specificity protein phosphatase PTEN (O08586; physiological direction left-to-right; by similarity); Ptprq, Phosphatidylinositol phosphatase PTPRQ (P0C5E4; physiological direction left-to-right; by similarity)
- Saccharomyces cerevisiae (strain ATCC 204508 / S288c) (Baker's yeast): TEP1, Probable phosphatidylinositol 3,4,5-trisphosphate 3-phosphatase TEP1 (P53916)
- Xenopus laevis (African clawed frog): pten, Phosphatidylinositol 3,4,5-trisphosphate 3-phosphatase and dual-specificity protein phosphatase PTEN (Q9PUT6; physiological direction left-to-right; by similarity)

Literature: PMID:9593664, PMID:12847108, PMID:11716755
